Pathway figure: A heterotrophic plant cells
Paper: Comparison between elementary flux modes analysis and 13C-metabolic fluxes measured in bacterial and plant cells. Marie Beurton-Aimar, et al. BMC Syst Biol. 2011;5:95-95. PMC3148577, F3
Candidate Homo sapiens genes, from OCR of the figure and alias matching: MAL, VASP, CIT

Caption: The enlarged metabolic network of a heterotrophic plant cells. Each colour indicates a pathway: blue for the TCA cycle, black for glycolysis and also for the fluxes towards output metabolites, pink for the PPP, green for the sucrose and starch synthesis, red for respiration and brown for storage in vacuole. External metabolites are in bold. Irreversible reactions are indicated by unidirectional arrows.
